HSPG2 (heparan sulfate proteoglycan 2)
Signalling relations curated in SPIKE. Organism: Homo sapiens.

Interacts with: FBXW7 (IP) [PMID 16713569]; ATF7IP (IP) [PMID 16713569]; PRELP (IP) [PMID 16713569]; PLSCR1 (IP) [PMID 16713569]; FBLN2 (IP) [PMID 16713569]; LAMA1 (IP) [PMID 16713569]; ITGB1 (IP) [PMID 16713569]; RGL1 (IP) [PMID 16713569]; PRPF40A (IP) [PMID 16713569]; FGF7 (IP) [PMID 16713569]; GRN (IP) [PMID 12900424, 16713569]; NID2 (IP) [PMID 16713569]; SPARC (IP) [PMID 16713569]; GFI1B (IP) [PMID 16713569]; FBLN1 (IP) [PMID 16713569]; FGFBP1 (IP) [PMID 16713569]; NID1 (IP) [PMID 16713569]; TTR (IP) [PMID 16713569]; PDGFB (IP) [PMID 16713569]; FGF2 (IP) [PMID 16713569]; GLI2 (IP) [PMID 16713569]; ATN1 (IP) [PMID 16713569]; APP (IP) [PMID 16713569]; SPRY2 (IP) [PMID 16713569]; COL13A1 (IP) [PMID 16713569]